5-hydroxymethylfurfural
Drosophila melanogaster, Comparative Toxicogenomics Database, MeSH C008046

5-hydroxymethylfurfural results in increased expression of mRNA:
- Cat, chico, cnc, Hsp22, Hsp83, Ilp2, Ilp3, p53, Pdk1, Pi3K92E (PMID 38754806)

5-hydroxymethylfurfural results in decreased expression of mRNA:
- Akt, Gclc, Ho, Keap1, Sod1 (PMID 38754806)

5-hydroxymethylfurfural results in increased activity of protein:
- Cat (PMID 38754806)

Effects on cell and tissue processes:
- 5-hydroxymethylfurfural results in increased detection of oxidative stress, in Embryo, Nonmammalian (PMID 38754806)
- [5-hydroxymethylfurfural results in increased detection of oxidative stress] which results in increased abundance of Malondialdehyde, in Embryo, Nonmammalian (PMID 38754806)
- [5-hydroxymethylfurfural results in increased detection of oxidative stress] which results in increased abundance of Reactive Oxygen Species, in Embryo, Nonmammalian (PMID 38754806)
- 5-hydroxymethylfurfural affects developmental process, in Embryo, Nonmammalian (PMID 38754806)
- [5-hydroxymethylfurfural affects developmental process] which affects eclosion rhythm, in Embryo, Nonmammalian (PMID 38754806)
- [5-hydroxymethylfurfural affects developmental process] which affects pupation, in Embryo, Nonmammalian (PMID 38754806)
- 5-hydroxymethylfurfural affects glucose metabolic process, in Embryo, Nonmammalian (PMID 38754806)
- [5-hydroxymethylfurfural affects glucose metabolic process] which results in increased abundance of Glucose, in Embryo, Nonmammalian (PMID 38754806)
- 5-hydroxymethylfurfural results in increased lipid oxidation, in Embryo, Nonmammalian (PMID 38754806)
- [5-hydroxymethylfurfural results in increased lipid oxidation] which results in increased abundance of Malondialdehyde, in Embryo, Nonmammalian (PMID 38754806)
- 5-hydroxymethylfurfural results in increased reactive oxygen species metabolic process, in Embryo, Nonmammalian, Intestines (PMID 38754806)
- [5-hydroxymethylfurfural results in increased reactive oxygen species metabolic process] which results in increased abundance of Reactive Oxygen Species, in Embryo, Nonmammalian, Intestines (PMID 38754806)
- 5-hydroxymethylfurfural results in decreased superoxide dismutase activity, in Embryo, Nonmammalian (PMID 38754806)
- 5-hydroxymethylfurfural affects triglyceride metabolic process, in Embryo, Nonmammalian (PMID 38754806)
- [5-hydroxymethylfurfural affects triglyceride metabolic process] which results in decreased abundance of Triglycerides, in Embryo, Nonmammalian (PMID 38754806)
